Organism: Mus musculus
Source: TRRUST v2
Content: regulatory links found by sentence-based text mining and checked by hand

Repressed targets (2):
- Atf3 (activating transcription factor 3): PMID 23200825
- Trp53 (transformation related protein 53): PMID 11287607

Targets, direction not stated (2):
- Dctn2 (dynactin 2): PMID 9742085
- Ccna2 (cyclin A2): PMID 20802531

Transcription factor: Jdp2 (Jun dimerization protein 2)
